Menaquinone biosynthesis in Nocardia farcinica (strain IFM 10152)

Class: Quinol/quinone metabolism

Member: 2-succinyl-5-enolpyruvyl-6-hydroxy-3-cyclohexene-1-carboxylate synthase, gene menD (NFA_51330), UniProt Q5YPA6, EC 2.2.1.9
  isochorismate + 2-oxoglutarate + H(+) = 5-enolpyruvoyl-6-hydroxy-2-succinyl-cyclohex-3-ene-1-carboxylate + CO2 [RHEA:25593]
  Cofactors: Mg(2+), Mn(2+), thiamine diphosphate
  Function: Catalyzes the thiamine diphosphate-dependent decarboxylation of 2-oxoglutarate and the subsequent addition of the resulting succinic semialdehyde-thiamine pyrophosphate anion to isochorismate to yield 2-succinyl-5-enolpyruvyl-6-hydroxy-3-cyclohexene-1-carboxylate (SEPHCHC).
  Evidence for the pathway: by sequence model

Sub-pathway: menaquinol from 1,4-dihydroxy-2-naphthoate
Step 2 of 2: Demethylmenaquinone methyltransferase, gene menG (NFA_51290), UniProt Q5YPB0, EC 2.1.1.163
  a 2-demethylmenaquinol + S-adenosyl-L-methionine = a menaquinol + S-adenosyl-L-homocysteine + H(+) [RHEA:42640]
  Evidence for the pathway: by sequence model
